5 reactions in ModelSEED biochemistry, ordered through shared intermediates.

1. L-Phenylalanine + H+ => CO2 + Phenethylamine
  L-phenylalanine carboxy-lyase (phenylethylamine-forming), rxn00497; EC 4.1.1.28, 4.1.1.53
2. H2O + O2 + Phenethylamine => NH3 + H2O2 + alpha-Tolualdehyde
  Phenethylamine:oxygen oxidoreductase (deaminating), rxn01903; EC 1.4.3.21, 1.4.3.4, 1.4.3.6
3. NADPH + H+ + alpha-Tolualdehyde <=> NADP + 2-phenylethanol
  phenylacetaldehyde reductase, rxn13226; EC 1.1.1.-; dG'0 -6.9 +/- 0.3 kcal/mol (eQuilibrator)
4. NAD + 2-phenylethanol <=> NADH + H+ + alpha-Tolualdehyde
  Phenylethylalcohol:NAD+ oxidoreductase, rxn01902; EC 1.1.1.1, 1.1.1.90; dG'0 6.9 +/- 0.3 kcal/mol (eQuilibrator)
5. H2O + O2 + L-Phenylalanine + H+ => CO2 + NH3 + H2O2 + alpha-Tolualdehyde
  RXN-8990.c, rxn25282; EC 4.1.1.109

These steps belong to the MetaCyc pathway phenylethanol biosynthesis.
Classes: Aromatic Compound Biosynthesis; Phenylpropanoid Derivative Biosynthesis; Secondary Metabolite Biosynthesis